Pathway: glycolysis
Organism: Leifsonia xyli subsp. xyli (strain CTCB07)

Class: Carbohydrate degradation

Sub-pathway: D-glyceraldehyde 3-phosphate from glycerone phosphate
Step 1 of 1: Triosephosphate isomerase, gene tpiA (Lxx11540), UniProt Q6AF43, EC 5.3.1.1
  D-glyceraldehyde 3-phosphate = dihydroxyacetone phosphate [RHEA:18585]
  Location: Cytoplasm
  Function: Involved in the gluconeogenesis. Catalyzes stereospecifically the conversion of dihydroxyacetone phosphate (DHAP) to D-glyceraldehyde-3-phosphate (G3P).
  Evidence for the pathway: by sequence model

Sub-pathway: pyruvate from D-glyceraldehyde 3-phosphate
Step 2 of 5: Phosphoglycerate kinase, gene pgk (Lxx11530), UniProt Q6AF44, EC 2.7.2.3
  (2R)-3-phosphoglycerate + ATP = (2R)-3-phospho-glyceroyl phosphate + ADP [RHEA:14801]
  Location: Cytoplasm
  Evidence for the pathway: by sequence model
Step 3 of 5: 2,3-bisphosphoglycerate-dependent phosphoglycerate mutase, gene gpmA (Lxx18320), UniProt Q6ADH3, EC 5.4.2.11
  (2R)-2-phosphoglycerate = (2R)-3-phosphoglycerate [RHEA:15901]
  Function: Catalyzes the interconversion of 2-phosphoglycerate and 3-phosphoglycerate.
  Evidence for the pathway: by sequence model
Step 4 of 5: Enolase, gene eno (Lxx17200), UniProt Q6ADR6, EC 4.2.1.11
  (2R)-2-phosphoglycerate = phosphoenolpyruvate + H2O [RHEA:10164]
  Cofactors: Mg(2+)
  Location: Cytoplasm. Secreted. Cell surface
  Evidence for the pathway: by sequence model
